SC 514
Rattus norvegicus, Comparative Toxicogenomics Database, MeSH C477523

Interactions in context:
- SC 514 inhibits the reaction [lipopolysaccharide, Escherichia coli O111 B4 results in increased expression of TAC4 mRNA] (PMID 22384199)
- SC 514 inhibits the reaction [lipopolysaccharide, Escherichia coli O111 B4 results in decreased expression of TACR1 mRNA] (PMID 22384199)
- SC 514 inhibits the reaction [cupric chloride results in increased secretion of TNF protein] (PMID 24530511)

Effects on cell and tissue processes:
- SC 514 inhibits the reaction [cupric chloride results in increased nitric oxide biosynthetic process], in Microglia, Cell Line, Transformed (PMID 24530511)
